Caption: Schematic representation of the inhibitory effect of Oleocanthal (OC) on uterine hyper-contraction by the inhibition of calcium influx and the contraction signaling pathway and the use of a similar binding site to ibuprofen. PGF2α: prostaglandin F2α, KCL: potassium chloride, COX-2: cyclooxygenase-2, TRPA1: transient receptor potential ankyrin 1, MLC20: myosin light chain-20, PKCδ: protein kinase c-δ, ERK1/2: extracellular signal-regulated kinase 1/2.
Paper: The Inhibitory Effect of Extra Virgin Olive Oil and Its Active Compound Oleocanthal on Prostaglandin-Induced Uterine Hypercontraction and Pain—Ex Vivo and In Vivo Study. Yi-Fen Chiang, et al. Nutrients. 2020 Oct;12(10):3012. PMC7599558, F7
Pathway figure: Inhibitory effect of Oleocanthal (OC) on uterine hyper-contraction by the inhibition of calcium influx and the contraction signaling pathway and the use of a similar binding site to ibuprofen
